Schematic overview of three pathways of caspase-dependent apoptosis
Apoptosis in Pneumovirus Infection. Elske van den Berg, et al. Viruses. 2013 Jan;5(1):406-422. PMC3564127, Figure 1

Schematic overview of three pathways of caspase-dependent apoptosis. First, the death receptor (extrinsic) pathway is activated upon tumor necrosis factor (TNF) death receptor family ligation by membrane-bound or soluble ligands, such as Fas ligand (FasL) and TNF-related apoptosis-inducing ligand (TRAIL), presented or secreted by local immune cells, including effector lymphocytes, neutrophils (PMN) and/or macrophages. Intracellular adaptor protein interactions through death domain modules follow the death receptor ligation and subsequently lead to activation of initiator caspase-8 and the downstream caspase cascade resulting in apoptosis. The inhibitor of apoptosis proteins (IAPs) can block several caspases, thereby inhibiting cell death. Second, granzymes delivered into the cytosol by effector lymphocytes can interact with several caspases and Bid to induce apoptosis. Third, members of the Bcl-2 family, including Bcl-2, Bax and Bcl-XL and p53, regulate cytochrome c release from the mitochondria (intrinsic pathway) in response to stimuli, such as DNA damage, infection and formation of reactive oxygen species (ROS). Cytochrome c in the cytosol assembles with apoptotic peptidase activating factor 1 (Apaf 1) to activate initiator caspase-9 with subsequent activation of the caspase-cascade and apoptosis. The mitochondrial and death receptor pathway can interact through BH3-interacting domain death agonist (Bid).

Automatic matches of the figure's words to Homo sapiens gene names (unchecked): CASP12, CASP7, BID, CASP9, CASP10, TNFRSF1A, BCL2L1, TNFRSF1B, FAS, CASP3, TNFRSF10D, CASP8, CASP1, TNFRSF10A, BCL2, TNFRSF10C, CASP14, CASP2, APAF1, CASP6, TP53, CASP5, TNFRSF10B, CASP4
